An enzyme

Reaction
- dehypoxanthine futalosine + S-adenosyl-L-methionine = cyclic dehypoxanthinyl futalosine + 5'-deoxyadenosine + L-methionine

Reactions in KEGG
- Dehypoxanthine futalosine + S-Adenosyl-L-methionine <=> Cyclic dehypoxanthine futalosine + 5'-Deoxyadenosine + L-Methionine (R08588)

Substrates
- dehypoxanthine futalosine; S-adenosyl-L-methionine

Products
- cyclic dehypoxanthinyl futalosine; 5'-deoxyadenosine; L-methionine

Pathways
- Ubiquinone and other terpenoid-quinone biosynthesis (map00130)
- Metabolic pathways (map01100)
- Biosynthesis of secondary metabolites (map01110)

The enzyme described above: cyclic dehypoxanthinyl futalosine synthase
EC 1.21.98.1
Class: Oxidoreductases > Catalysing the reaction X-H + Y-H = X-Y > With other, known, physiological acceptors
Systematic name: dehypoxanthine futalosine:S-adenosyl-L-methionine oxidoreductase (cyclizing)
Also called: MqnC; dehypoxanthinyl futalosine cyclase

Comment
- This enzyme is a member of the 'AdoMet radical' (radical SAM) family. The enzyme, found in several bacterial species, is part of the futalosine pathway for menaquinone biosynthesis.

Orthologs
- cyclic dehypoxanthinyl futalosine synthase (mqnC, K11784)

History
- EC 1.21.98.1 created 2014 as EC 1.21.99.2, transferred 2014 to EC 1.21.98.1

References
- Hiratsuka T et al. An alternative menaquinone biosynthetic pathway operating in microorganisms. Science 321:1670-3 (2008) PMID:18801996
- Cooper LE et al. In vitro reconstitution of the radical S-adenosylmethionine enzyme MqnC involved  in the biosynthesis of futalosine-derived menaquinone. Biochemistry 52:4592-4 (2013) PMID:23763543
